Type: protein
Organism: Homo sapiens

Curated causal relations that act on it:
- TPX2 (Targeting protein for Xklp2) up-regulates the activity of [this protein] by binding; regulator modified by phosphorylation:Ser121;Ser125.
  Evidence (PMID 26240182; Homo sapiens, HeLa cell): Phosphorylation of TPX2 regulated its interaction with [this protein] but not Kif2a. This suggests that TPX2 phosphorylation positively regulates the function of [this protein].  This is in accord with a phosphoproteomics study that identified S121 and S125 as potential phosphorylation sites for Aurora A in mitotic HeLa cells

Regulated entity: CLASP1
Identifier: Q7Z460
Protein name: CLIP-associating protein 1